ATMIN: pathway-derived functional interactions
Reactome functional interaction network. Organism: Homo sapiens.

ATMIN is acted on by [expression control] CTCF, CTCFL, ZEB1.